MNXR176263: RXN-12087.c

Reaction: H(+) (MNXM1) + allyl alcohol (MNXM3212) + formate (MNXM39) = vinyl acetate (MNXM739746) + H2O (WATER)
Mass and charge balanced.
Compounds:
- H(+) (MNXM1; mnx:PROTON), H, charge 1, SMILES [H+]
- allyl alcohol (MNXM3212; chebi:16605), C3H6O, charge 0, SMILES C=CCO
- formate (MNXM39; chebi:15740), CHO2, charge -1, SMILES [H]C(=O)[O-]
- vinyl acetate (MNXM739746; chebi:46916), C4H6O2, charge 0, SMILES C=COC(C)=O
- H2O (WATER; mnx:WATER), H2O, charge 0, SMILES [H]O[H]
EC numbers: 3.1.1.-

The same reaction in each source database:
- ModelSEED rxn22381 (RXN-12087.c): H2O + Vinyl acetate = Formate + H+ + 2-Propen-1-ol
